Exchange and demand reactions in an unnamed organism
Subsystem of model_cgr1_July2018 (BioModels MODEL2408030004), a genome-scale metabolic model of an unnamed organism. It holds 189 reactions.

Boundary reactions, cytosol, leaves the system: P-Cresol; 5'-deoxyribose.
Boundary reactions, extracellular space, leaves the system: 1,5-Diaminopentane; 1 alpha D Galactosyl myo inositol; Meso-2,6-Diaminoheptanedioate; 2-Dehydro-3-deoxy-D-gluconate; 3,4-Dihydroxybenzoate; 4-Aminobutanoate; 4-Hydroxybenzoate; 5-Dehydro-D-gluconate; Acetate; Acetaldehyde; N-Acetyl-D-glucosamine; O-Acetyl-L-serine; Adenine; Adenosine; Agmatine; 2-Oxoglutarate; D-Alanine; L-Alanine; D-Alanyl-D-alanine; AMP; L-Arginine; L-Asparagine; Arsenite; L-Aspartate; (R)-3-Hydroxybutanoate; beta-carotene; Cadmium; Cellobiose; Choline; N,N'-diacetylchitobiose; Citrate; CMP; Cytosine; Cu+; Hydrogen cyanide; L-Cysteine; Cytidine; Deoxyadenosine; DAMP; Decanoate (n-C10:0); DCMP; Deoxycytidine; Dodecanoate (n-C12:0); DGMP; Deoxyguanosine; Dihydroxyacetone; DIMP; Deoxyinosine; Deoxyribose; DTMP; DUMP; Deoxyuridine; Epimelibiose; Ethanolamine; Ethanol; Formaldehyde; Formate; D-Fructose; Fumarate; Sn-Glycero-3-phosphocholine; Sn-Glycero-3-phosphoethanolamine; Glycerophosphoglycerol; Sn-Glycero-3-phospho-1-inositol; Glycerophosphoserine; D-Galactose; Galactosylglycerol; D-Gluconate; D-Glucarate; L-Glutamine; L-Glutamate; Glycine; D-Glyceraldehyde; Glycine betaine; Glycerol; (R)-Glycerate; Glycerol 3-phosphate; Glycolate; GMP; Guanosine; Guanine; Hydrogen peroxide; Hexadecanoate (n-C16:0); L-Histidine; L-Homoserine; Hexanoate (n-C6:0); L-Idonate; L-Isoleucine; IMP; Indole; Myo-Inositol; Inosine; D-Lactate; L-Lactate; Lactose; L-Leucine; Lipoate; L-Lysine; L-Malate; Maltose; Maltohexaose; Maltopentaose; Maltotriose; Maltotetraose; D-Mannose; 2(alpha-D-Mannosyl)-D-glycerate; Melibiose; Melibiitol; Methanol; D-Mannitol; Nitrous oxide; Nicotinate; NMN; Nitric oxide; Nitrite; Nitrate; Octadecanoate (n-C18:0); Octanoate (n-C8:0); Ornithine; Orotate; Oxalate; Phenylacetic acid; Phenylacetaldehyde; Phenethylamine; L-Phenylalanine; (R)-Pantothenate; Propionate (n-C3:0); L-Proline; Putrescine; Pyridoxamine; Pyridoxal; Pyridoxine; Pyruvate; Raffinose; D-Ribose; L-Rhamnose; D-Sorbitol; D-Serine; L-Serine; Shikimate; Spermidine; Succinate; Sucrose; L-Threonine; Thymine; Thymidine; Trehalose; L-Tryptophan; Thiosulfate; Tetradecanoate (n-C14:0); L-Tyrosine.
Boundary reactions, extracellular space, leaves the system: UMP; Uracil; Urea; Uridine; L-Valine; vanillate; Xanthine; Xanthosine 5'-phosphate; Xanthosine; D-Xylose; Xylitol.
Boundary reactions, extracellular space, both ways: Beta-Alanine; Arsenate; Biotin; Calcium; Chloride; CO2; Co2+; Cu2+; Fe2+; Fe3+; D-Glucose; H+; H2O; Hydrogen sulfide; Potassium; L-Methionine; Magnesium; Mn2+; Molybdate; Sodium; Ammonium; Nickel; O2; Phosphate; Sulfate; Zinc.